PLBD2 (Homo sapiens): relations recorded in Comparative Toxicogenomics Database
Pathway Commons computed the links between genes from records about chemicals. Many just mean that two genes share a chemical or a treatment in the cited papers.

PLBD2 has its expression controlled by FGF2 [PMID 37664457]; INS [PMID 28628672].
PLBD2 is affected by 3-isobutyl-1-methyl-7H-xanthine [PMID 28628672]; 4,4'-sulfonyldiphenol [PMID 28628672]; Bisphenol B [PMID 34186270]; N(alpha)-methyl-L-tryptophan [PMID 31054353]; acrylamide [PMID 32763439]; aflatoxin B1 [PMID 30157460]; bisphenol A [PMID 33670352, 34186270]; bisphenol F [PMID 28628672, 34186270]; cadmium dichloride [PMID 24527689]; cobalt dichloride [PMID 22079246]; dexamethasone [PMID 28628672]; doxorubicin [PMID 29803840]; gold molecular entity [PMID 34973136]; indometacin [PMID 28628672]; ivermectin [PMID 32959892]; sunitinib [PMID 31533062]; temozolomide [PMID 31758290].